# BCAN protein (gene BCAN, UniProt A4IF65, BMDBP02238)

Organism: Bos taurus
Type: enzyme
General function: Involved in hyaluronic acid binding

## Associated metabolites
Hyaluronic acid; Hyaluronan